HSPB6 (Homo sapiens): relations recorded in Comparative Toxicogenomics Database
This database curates links between chemicals and genes. Its gene-to-gene pairs are inferred by rule, often only because both genes are linked to the same chemical, so the cited papers may not show a direct effect.

HSPB6 has its expression controlled by INS [PMID 28628672].
HSPB6 is affected by 3-isobutyl-1-methyl-7H-xanthine [PMID 28628672]; 4,4'-sulfonyldiphenol [PMID 28628672, 34186270]; Bisphenol B [PMID 34186270]; Resveratrol [PMID 23557933]; acrylamide [PMID 32763439, 35032568]; aristolochic acid A [PMID 33212167]; benzo[a]pyrene [PMID 27901495]; bisphenol A [PMID 31601247]; cadmium atom [PMID 35301059]; cisplatin [PMID 27392435]; dexamethasone [PMID 28628672]; doxorubicin [PMID 29803840]; fulvestrant [PMID 31601247]; indometacin [PMID 28628672]; leflunomide [PMID 28988120]; nickel atom [PMID 25583101]; paracetamol [PMID 29067470, 33387578]; silicon dioxide [PMID 34973136]; sunitinib [PMID 31533062].